nicotine degradation IV

Organism: Homo sapiens
Source: HumanCyc (gene list; steps from MetaCyc)

Steps:
1. (S)-nicotine + H2O => nornicotine + formaldehyde (RXN66-101)
2. nornicotine + H2O => norcotinine (RXN66-103)
3. norcotinine => 4-oxo-4-(3-pyridyl)-butanamide (RXN66-104)
4. 4-oxo-4-(3-pyridyl)-butanamide => 4-oxo-4-(3-pyridyl)-butanoate (RXN66-105)
5. (S)-nicotine + NADPH + dioxygen => 2'-hydroxynicotine + NADP+ + H2O (EC 1.14.14.1; RXN66-146)
   enzyme: nicotine hydroxylase, encoded by CYP2A6; located in endoplasmic reticulum membrane
6. 2'-hydroxynicotine => 4-(methylamino)-1-(3-pyridyl)-1-butanone (RXN66-147)
7. 4-(methylamino)-1-(3-pyridyl)-1-butanone => 4-oxo-4-(3-pyridyl)-butanoate (RXN66-148)
8. 4-oxo-4-(3-pyridyl)-butanoate => 4-hydroxy-4-(3-pyridyl)-butanoate (EC 1.1; RXN66-141)
   follows step 4
9. 4-hydroxy-4-(3-pyridyl)-butanoate => 4-(3-pyridyl)-3-butenoate (RXN66-142)
10. 4-(3-pyridyl)-3-butenoate => 4-(3-pyridyl)-butanoate (EC 1.1; RXN66-144)
11. 4-(3-pyridyl)-butanoate => 3-pyridylacetate (RXN66-145)
12. (S)-nicotine + NADPH => nicotine-Δ1'5'-iminium ion + NADP+ (EC 1.14.14.1; RXN66-61)
   enzyme: nicotine,NADPH:oxygen oxidoreductase, encoded by CYP2A6; inhibited by coumarin; located in endoplasmic reticulum membrane
13. nicotine-Δ1'5'-iminium ion + dioxygen + H2O => cotinine + hydrogen peroxide (EC 1.2.3.1; RXN66-62)
   enzyme: nicotine imine oxidase, encoded by AOX1; inhibited by raloxifene (uncompetitive)
14. (S)-nicotine + UDP-α-D-glucuronate => nicotine-Glucuronide + UDP (EC 2.4.1.17; RXN66-83)
   enzyme: nicotine glucuronosyltransferase, encoded by UGT1A4; cofactors: UDP-α-D-glucuronate
15. (S)-nicotine + NADPH + dioxygen => trans-(S)-nicotine N1'-oxide + NADP+ + H2O (EC 1.14.13.8; RXN66-81)
   enzyme: nicotine monooxygenase, encoded by FMO3
16. (S)-nicotine + S-adenosyl-L-methionine => nicotine isomethonium ion + S-adenosyl-L-homocysteine (EC 2.1.1.49; RXN66-82)
   enzyme: (R)-nicotine N-methyltransferase, encoded by INMT; cofactors: S-adenosyl-L-methionine

Genes (11): CYP2A6, AOX1, UGT1A4, FMO3, INMT, CYP2S1, CYP2U1, CYP4X1, FMO2, FMO4, UGT2B11

Identifier: PWY66-201
Pathway class: Nicotine Degradation
Linked pathways: cotinine -> nicotine degradation V
Expected taxonomic range: Mammalia
